Data on one enzyme class from the literature (BRENDA)
Reaction: 5,10-methylenetetrahydrofolate + H2O + cytidylate = tetrahydrofolate + 5-hydroxymethylcytidylate

Natural substrates and products:
- 5-hydroxymethylcytosine is present in a nucleoside antibiotic mildiomycin and its formation is governed by a cytidylate hydroxymethylase MilA; Streptomyces rimofaciens, Streptomyces rimofaciens ZJU5119 [Chen 2013]
- 5,10-methylenetetrahydrofolate + H2O + CMP -> tetrahydrofolate + 5-hydroxymethyl-CMP; Streptomyces rimofaciens, Streptomyces rimofaciens ZJU5119 [Zhao 2016]
- 5,10-methylenetetrahydrofolate + H2O + cytidylate -> tetrahydrofolate + 5-hydroxymethylcytidylate; Streptomyces rimofaciens, Streptomyces rimofaciens ZJU5119 [Chen 2013]

Substrates and products:
- MilA catalyzes the conversion of CMP into 5-hydroxymethyl-CMP with an efficiency (kcat/KM) of 5fold faster than for deoxycytidylate; Streptomyces rimofaciens [Zhao 2016]
- MilA uses solvent water as the hydroxyl group donor like cytidylate hydroxymethylase. Thr102 of MilA is a potential critical amino acid anchoring one molecule of water for hydroxylation. Thr102 of MilA is predicted as potential critical amino acid anchoring one molecule of water for hydroxylation; Streptomyces rimofaciens, Streptomyces rimofaciens ZJU5119 [Chen 2013]
- 5,10-methylenetetrahydrofolate + H2O + CMP -> tetrahydrofolate + 5-hydroxymethyl-CMP (CMP is the strongly preferred substrate over dCMP); Streptomyces rimofaciens, Streptomyces rimofaciens ZJU5119 [Zhao 2016]
- 5,10-methylenetetrahydrofolate + H2O + cytidylate -> tetrahydrofolate + 5-hydroxymethylcytidylate; Streptomyces rimofaciens [Zhao 2016]
- 5,10-methylenetetrahydrofolate + H2O + dCMP -> tetrahydrofolate + 5-hydroxymethyl-dCMP; Streptomyces rimofaciens, Streptomyces rimofaciens ZJU5119 [Zhao 2016]
- 5,10-methylenetetrahydrofolate + H2O + deoxycytidylate -> tetrahydrofolate + 5-hydroxymethyldeoxycytidylate; Streptomyces rimofaciens [Zhao 2016]

Cofactors:
- 5,10-methylenetetrahydrofolate; Streptomyces rimofaciens [Chen 2013]

KM:
- 0.0719 mM for CMP (at pH 7.5 and 37°C); Streptomyces rimofaciens [Zhao 2016]
- 0.245 mM for dCMP (at pH 7.5 and 37°C); Streptomyces rimofaciens [Zhao 2016]

kcat:
- 0.032 s-1 for dCMP (at pH 7.5 and 37°C); Streptomyces rimofaciens [Zhao 2016]
- 0.047 s-1 for CMP (at pH 7.5 and 37°C); Streptomyces rimofaciens [Zhao 2016]

kcat/KM:
- 0.13 mM-1 s-1 for dCMP (at pH 7.5 and 37°C); Streptomyces rimofaciens [Zhao 2016]
- 0.65 mM-1 s-1 for CMP (at pH 7.5 and 37°C); Streptomyces rimofaciens [Zhao 2016]

Function:
- six homologous ORFs originally annotated as putative thymidylate synthase are more likely to be CMP hydroxymethylase; Streptomyces rimofaciens [Chen 2013]
- evolution (since MilA have similar mechanism as CH in hydroxyl group formation, it may belong to the superfamily of thymidylate synthase and cytidylate hydroxymethylase); Streptomyces rimofaciens [Chen 2013]
- metabolism (mildiomycin formation pathway catalyzed by MilA and MilB, overview); Streptomyces rimofaciens [Chen 2013]
- metabolism (the enzyme is involved in mildiomycin biosynthesis); Streptomyces rimofaciens [Zhao 2016]
- physiological function (several nucleotide-derived nucleoside antibiotics feature modified bases such as hydroxymethyl pyrimidine in polyoxin, and hydroxymethyl cytosine in mildiomycin. The CMP hydroxymethylase named MilA in the biosynthetic pathway of nucleoside mildiomycin in Streptoverticillum rimofaciens ZJU5119 can convert CMP in vitro in the presence of tetrahydrofolate to 5-hydroxymethyl-CMP that is immediately hydrolyzed into free 5-hydroxymethylcytosine by MilB); Streptomyces rimofaciens [Chen 2013]

Variants:
- A176S/K133R (mutation results in a reversal of substrate preference from CMP to dCMP); Streptomyces rimofaciens [Zhao 2016]
- A176S/K133R (the mutation results in completely eliminated catalytic efficiency toward CMP while its efficiency to dCMP is slightly affected); Streptomyces rimofaciens [Zhao 2016]

Subunits:
- homodimer; Streptomyces rimofaciens [Zhao 2016]

pH optimum:
- 7.5 (assay at); Streptomyces rimofaciens [Chen 2013]

Temperature optimum:
- 37 °C (assay at); Streptomyces rimofaciens [Chen 2013]

Crystal structure:
- enzyme complexed with various substrates including CMP, dCMP and 5'-hydroxymethyl-CMP, hanging drop vapor diffusion method, using 15% (w/v) polyethylene glycol 3350, 0.08 M lithium sulfate monohydrate and 0.1 M Tris-HCl, pH 8.5; Streptomyces rimofaciens [Zhao 2016]
- structures of MilA and its complexes with substrates including CMP, dCMP and hydroxymethyl-CMP. Two residues in the active site of dCMP hydroxymethylase from T4 phage and thymidylate synthase from Escherichia coli, a serine and an arginine, are respectively replaced by an alanine and a lysine, Ala176 and Lys133, in MilA; Streptomyces rimofaciens [Zhao 2016]

Cloning:
- expressed in Escherichia coli BL21(DE3) cells; Streptomyces rimofaciens [Zhao 2016]
- gene milA, sequence comparisons, recombinant expression of His-tagged enzyme in Escherichia coli strain BL21(DE3); Streptomyces rimofaciens [Chen 2013]

Purification:
- Ni-NTA column chromatography and Superdex S200 gel filtration; Streptomyces rimofaciens [Zhao 2016]
- recombinant His-tagged enzyme from Escherichia coli strain BL21(DE3) by nickel affinity chromatography; Streptomyces rimofaciens [Chen 2013]

Enzyme: EC 2.1.2.B2: cytidylate 5-hydroxymethyltransferase.
Class: Transferases > Transferring one-carbon groups > Hydroxymethyl-, formyl- and related transferases
Synonyms: cytidylate hydroxymethylase, MilA
KEGG pathways: One carbon pool by folate; Pyrimidine metabolism
Protein:
- Streptomyces rimofaciens ZJU5119 [Zhao 2016]
- gene milA; Streptomyces rimofaciens, Streptomyces rimofaciens ZJU5119 [Chen 2013]
- milA (B4Y380); Streptomyces rimofaciens [Zhao 2016]
Names used:
- CMP hydroxymethylase; Streptomyces rimofaciens [Zhao 2016]
- cytidylate hydroxymethylase; Streptomyces rimofaciens [Chen 2013]
- MilA; Streptomyces rimofaciens [Chen 2013, Zhao 2016]
- thymidylate synthase; Streptomyces rimofaciens [Zhao 2016]

References:
[Chen 2013] Chen, C.; Gao, T.; Zhao, G.; Deng, Z.; Hu, S.; Xu, H.; He, X. Evidence from 18O feeding studies for hydroxyl group donor in the reaction catalyzed by cytidylate hydroxymethylase MilA (2013), Chin. Sci. Bull., 58, 864-868.
[Zhao 2016] Zhao, G.; Chen, C.; Xiong, W.; Gao, T.; Deng, Z.; Wu, G.; He, X. Structural basis of the substrate preference towards CMP for a thymidylate synthase MilA involved in mildiomycin biosynthesis (2016), Sci. Rep., 6, 39675 .